Pathway figure: Core genes of key signaling pathway map of tectoridin against ischemic stroke
Paper: Network Pharmacology Analysis and Experimental Validation of Tectoridin in the Treatment of Ischemic Stroke by Inhibiting Apoptosis and Regulating Inflammation. Tingting Lu, et al. Int J Mol Sci. 2025 Feb;26(4). PMC11855067, F3
Text mining of the figure suggests these Homo sapiens genes: RHEB, MTOR, TSC2, EIF4B, GRB2, IRS1, RAE1, BCR, CD19, CD37, RBL2, PTEN, BAD, ME1, MDM2

Caption: Core genes of key signaling pathway map of tectoridin against ischemic stroke. Note: The genes shown in red nodes are some of the key targets of tectoridin against ischemic stroke
